MNXR135331: UDP-N-acetyl-D-glucosamine:N-acetyl-D-glucosaminyl diphosphodolichol N-acetyl-D-glucosaminyltransferase

Reaction: UDP (MNXM1102128) + Chitobiosyldiphosphodolichol (MNXM1103896) = N-Acetyl-D-glucosaminyldiphosphodolichol (MNXM1103900) + UDP-N-acetyl-alpha-D-glucosamine (MNXM1104529)
Not balanced or not checked.
Compounds:
- UDP (MNXM1102128; chebi:58223), C9H11N2O12P2, charge -3, SMILES O=C1C=CN([C@@H]2O[C@H](COP(=O)([O-])OP(=O)([O-])[O-])[C@@H](O)[C@H]2O)C(=O)N1
- Chitobiosyldiphosphodolichol (MNXM1103896; seedM:cpd12568)
- N-Acetyl-D-glucosaminyldiphosphodolichol (MNXM1103900; seedM:cpd12559)
- UDP-N-acetyl-alpha-D-glucosamine (MNXM1104529; chebi:57705), C17H25N3O17P2, charge -2, SMILES CC(=O)N[C@H]1[C@@H](OP(=O)([O-])OP(=O)([O-])OC[C@H]2O[C@@H](N3C=CC(=O)NC3=O)[C@H](O)[C@@H]2O)O[C@H](CO)[C@@H](O)[C@@H]1O
EC numbers: 2.4.1.141 (N-acetylglucosaminyldiphosphodolichol N-acetylglucosaminyltransferase)

The same reaction in each source database:
- ModelSEED rxn06709 (UDP-N-acetyl-D-glucosamine:N-acetyl-D-glucosaminyl diphosphodolichol N-acetyl-D-glucosaminyltransferase; N-acetyl-D-glucosaminyltransferase; R04494; UDP-N-acetyl-D-glucosamine:N-acetyl-D-glucosaminyl diphosphodolichol): UDP-N-acetylglucosamine + N-Acetyl-D-glucosaminyldiphosphodolichol = UDP + Chitobiosyldiphosphodolichol
